Reaction: ATP + Threonine <-> Diphosphate + Threonyl-AMP (SABIO-RK)

Geobacillus stearothermophilus: valine---tRNA ligase (EC 6.1.1.9), valS (P11931). Source: Mutational analysis suggests the same design for editing activities of two tRNA synthetases (PMID 8611551).
  - Threonine + ATP => Threonyl-AMP + Diphosphate; recombinant; pH 7.5, 37 °C; concentration(Diphosphate) 0.002 M, kcat 12.8 s^-1, Km(Threonine) 1.6e-05 M, concentration(ATP) 0.002 M, kcat/Km(Threonine) 800 M^-1 s^-1
  - ATP + Threonine => Threonyl-AMP + Diphosphate; Km(Threonine) 1.9e-05 M, concentration(ATP) 0.002 M, kcat/Km(Threonine) 440 M^-1 s^-1, concentration(Diphosphate) 0.002 M, kcat 8.43 s^-1
  - ATP + Threonine => Threonyl-AMP + Diphosphate; Km(Threonine) 3.8e-05 M, kcat/Km(Threonine) 15 M^-1 s^-1, concentration(Diphosphate) 0.002 M, concentration(ATP) 0.002 M, kcat 0.583 s^-1
  - Threonine + ATP => Diphosphate + Threonyl-AMP; kcat 0.173 s^-1, kcat/Km(Threonine) 6.7 M^-1 s^-1, concentration(Diphosphate) 0.002 M, concentration(ATP) 0.002 M, Km(Threonine) 2.6e-05 M
  - ATP + Threonine => Threonyl-AMP + Diphosphate; concentration(Diphosphate) 0.002 M, kcat 0.027 s^-1, concentration(ATP) 0.002 M
  - Threonine + ATP => Diphosphate + Threonyl-AMP; concentration(Diphosphate) 0.002 M, kcat 0.019 s^-1, concentration(ATP) 0.002 M